Pathway figure: HCMV regulates the Notch signaling pathway
Paper: The Effects of Viral Infections on the Molecular and Signaling Pathways Involved in the Development of the PAOs. Xiaozhou Liu, et al. Viruses. 2024 Aug;16(8). PMC11359136, F3
Possible Homo sapiens genes, matched automatically to the figure's text: ADAM10, 110740339, STAT3, HEY1, HEY2, JAG1, SOX2

Caption: HCMV regulates the Notch signaling pathway. When Notch receptor binds to Notch ligand, Notch receptor is cleaved by ADAM10 and γ-secretase, leading to the release of Notch intracellular structural domain (NICD). NICD fragment is the active form of the receptor that binds to the CSL transcription factor to trigger the transcription of the Notch target genes. Hes proteins also promote the phosphorylation and activation of STAT3, and the activated STAT3 shuttles to the nucleus to bind the Sox2 promoter and induce its expression. HCMV is a membrane protein that regulates Notch signaling pathway phosphorylation and activation and activated STAT3 shuttles to the nucleus to bind the Sox2 promoter and induce its expression. HCMV periplasmic protein pp71 can alter the cellular localization of Jag1 and NICD and inhibit Notch signaling by promoting their degradation via the proteasome. HCMV IE1 promotes proteasomal degradation of Hes1 to inhibit the phosphorylation of STAT3 and promotes the accumulation of unphosphorylated STAT3 in the nucleus and inhibits Sox2 transcription
